Ortholog: heparanase
KEGG ortholog K07964
Symbol: HPSE
EC: 3.2.1.166

Reactions catalysed:
- Heparan sulfate + H2O <=> Heparan sulfate + G13034 (R07811)

Pathways:
- Glycosaminoglycan degradation (map00531)
- Metabolic pathways (map01100)
- Proteoglycans in cancer (map05205)

Modules:
- Heparan sulfate degradation (M00078)

Functional classification:
- KEGG Orthology (KO) > Brite Hierarchies > Protein families: signaling and cellular processes > Glycosaminoglycan binding proteins
- Enzymes > 3. Hydrolases > 3.2  Glycosylases > 3.2.1  Glycosidases, i.e. enzymes that hydrolyse O- and S-glycosyl compounds > 3.2.1.166  heparanase
- Glycosaminoglycan binding proteins > Heparan sulfate / Heparin > Enzymes

Genes in model organisms:
- Homo sapiens (human): HPSE
- Mus musculus (house mouse): Hpse
- Arabidopsis thaliana (thale cress): GUS2, GUS3, GUS1
- Rattus norvegicus (rat): Hpse
- Danio rerio (zebrafish): hpse
- Oryza sativa japonica (Japanese rice): 4331042, 4332033, 4340299, 4343804, 4352626

Cross-references:
- GO: 0030305
- CAZy: GH79

References:
- Kussie PH et al. Cloning and functional expression of a human heparanase gene. Biochem Biophys Res Commun 261:183-7 (1999) doi:10.1006/bbrc.1999.0962
